One subsystem of OptFlux repository model iOD907, a genome-scale metabolic model of Kluyveromyces lactis NRRL Y-1140: 2 reactions and 1 gene.

1. R01214 C3 (L-Valine+2-Oxoglutarate<=>3-Methyl-2-oxobutanoicacid+L-Glutamate), EC 2.6.1.42, 2.6.1.6
   C00026 2-Oxoglutarate + C00183 L-Valine <-> C00141_3-Methyl-2-oxobutanoic acid_C5H8O3 + C00025 L-Glutamate  (cytoplasmic)
   Genes: BAT1_KLULA_KLLA0A10307g

2. R01214 C4 (L-Valine+2-Oxoglutarate<=>3-Methyl-2-oxobutanoicacid+L-Glutamate), EC 2.6.1.42
   C00026 2-Oxoglutarate + C00183 L-Valine <-> C00141_3-Methyl-2-oxobutanoic acid_C5H8O3 + C00025 L-Glutamate  (mitochondrial)
   Genes: BAT1_KLULA_KLLA0A10307g

Subsystem: Glucosinolate biosynthesis and Pantothenate and CoA biosynthesis and Valine, leucine and isoleucine biosynthesis and Valine, leucine and isoleucine degradation